Reaction: L-valine (MNXM199) + L-serine (MNXM737787) + L-arginine (MNXM739527) = Valyl-Seryl-Arginine (MNXM744979) + 2 H2O (WATER)
Mass and charge balanced.
Compounds:
- L-valine (MNXM199; chebi:57762), C5H11NO2, charge 0, SMILES CC(C)[C@H]([NH3+])C(=O)[O-]
- L-serine (MNXM737787; chebi:33384), C3H7NO3, charge 0, SMILES [NH3+][C@@H](CO)C(=O)[O-]
- L-arginine (MNXM739527; chebi:32682), C6H15N4O2, charge 1, SMILES NC(=[NH2+])NCCC[C@H]([NH3+])C(=O)[O-]
- Valyl-Seryl-Arginine (MNXM744979; biggM:valserarg), C14H29N6O5, charge 1, SMILES CC(C)[C@@H](N)C(=O)N[C@@H](CO)C(=O)N[C@H](CCCNC(N)=[NH2+])C(=O)O
- H2O (WATER; mnx:WATER), H2O, charge 0, SMILES [H]O[H]

The same reaction in each source database:
- BiGG: L-Arginine + L-Serine + L-Valine = 2 H2O H2O + Valyl-Seryl-Arginine
- VMH: 2 Water + Valyl-Seryl-Arginine => L-serine + L-arginine + L-valine

Names: Metabolism (Formation/Degradation) of ValSerArg

Source identifiers: BiGG VALSERARGr, VMH VALSERARGr
MetaNetX MNXR163253
